Carminomycin biosynthesis in Streptomyces sp. (strain C5)

Class: Antibiotic biosynthesis

Member: Anthracycline acyl carrier protein DauA, gene dauA, UniProt Q53878
  Function: Involved in the biosynthesis of aklanonate which is an important precursor common to the formation of the clinically significant anthracyclines such as carminomycin, daunorubicin (daunomycin), rhodomycin, aclacinomycin T (aklavin) and aclacinomycin A (aclarubicin). These compounds are aromatic polyketide antibiotics that exhibit high cytotoxicity and are widely applied in the chemotherapy of a variety of cancers.
Member: Aklanonic acid methyltransferase DauC, gene dauC, UniProt Q55214, EC 2.1.1.288
  aklanonate + S-adenosyl-L-methionine = methyl aklanonate + S-adenosyl-L-homocysteine [RHEA:37875] PMID:7836284
  Function: Involved in the biosynthesis of aklavinone which is an important precursor common to the formation of the clinically significant anthracyclines such as carminomycin, daunorubicin (daunomycin), rhodomycin, aclacinomycin T (aklavin) and aclacinomycin A (aclarubicin). These compounds are aromatic polyketide antibiotics that exhibit high cytotoxicity and are widely applied in the chemotherapy of a variety of cancers. Catalyzes the methyl esterification of aklanonic acid to yield aklanonic acid methyl ester.
Member: Aklanonic acid methyl ester cyclase DauD, gene dauD, UniProt Q55215, EC 5.5.1.23
  methyl aklanonate = aklaviketone [RHEA:37879] PMID:7836284
  Function: Involved in the biosynthesis of aklavinone which is an important precursor common to the formation of the clinically significant anthracyclines such as carminomycin, daunorubicin (daunomycin), rhodomycin, aclacinomycin T (aklavin) and aclacinomycin A (aclarubicin). These compounds are aromatic polyketide antibiotics that exhibit high cytotoxicity and are widely applied in the chemotherapy of a variety of cancers. Catalyzes the cyclization of aklanonic acid methyl ester to yield aklaviketone.
Member: Aklaviketone reductase DauE, gene dauE, UniProt Q53882, EC 1.1.1.362
  aklavinone + NADP(+) = aklaviketone + NADPH + 2 H(+) [RHEA:37411] PMID:8655529
  Function: Involved in the biosynthesis of aklavinone which is an important precursor common to the formation of the clinically significant anthracyclines such as carminomycin, daunorubicin (daunomycin), rhodomycin, aclacinomycin T (aklavin) and aclacinomycin A (aclarubicin). These compounds are aromatic polyketide antibiotics that exhibit high cytotoxicity and are widely applied in the chemotherapy of a variety of cancers. Catalyzes the NADPH-specific conversion of aklaviketone to yield aklavinone. It can also convert maggiemycin and 7-oxodaunomycinone to epsilon-rhodomycinone and daunomycinone, respectively.
Member: Carminomycin 4-O-methyltransferase DauK, gene dauK, UniProt Q55216, EC 2.1.1.292
  carminomycin + S-adenosyl-L-methionine = daunorubicin + S-adenosyl-L-homocysteine + H(+) [RHEA:38311] PMID:8360627, PMID:9098063
  Regulation: Strongly inhibited by S-adenosyl-L-homocysteine and weakly by adenine and methionine.
  Function: Involved in the biosynthesis of the anthracyclines carminomycin and daunorubicin (daunomycin) which are aromatic polyketide antibiotics that exhibit high cytotoxicity and are widely applied in the chemotherapy of a variety of cancers. In vivo, catalyzes the transfer of a methyl group from S-adenosyl-L-methionine to the 4-O-position of carminomycin to form daunorubicin. In vitro, it also methylates the anthracyclines rhodomycin D (10-carbomethoxy-13-deoxycarminomycin), 10-carboxy-13-deoxycarminomycin, 13-deoxy-carminomycin and 13-dihydrocarminomycin at the 4-hydroxyl position.
Member: Rhodomycin D methylesterase DauP, gene dauP, UniProt Q55217, EC 3.1.1.-
  rhodomycin D + H2O = 10-carboxy-13-deoxycarminomycin + methanol + H(+) [RHEA:40247] PMID:9098063
  4-O-methylrhodomycin D + H2O = 10-carboxy-13-deoxydaunorubicin + methanol + H(+) [RHEA:40251] PMID:9098063
Member: Anthracycline biosynthesis protein DauV, gene dauV, UniProt Q55078
  Function: Involved in the biosynthesis of the anthracyclines carminomycin and daunorubicin (daunomycin) which are aromatic polyketide antibiotics that exhibit high cytotoxicity and are widely applied in the chemotherapy of a variety of cancers. Acts jointly with DoxA in the conversion of 13-deoxycarminomycin and 13-deoxydaunorubicin to yield carminomycin and daunorubicin, respectively (By similarity).
Member: Cytochrome P-450 monooxygenase DoxA, gene doxA, UniProt Q59971, EC 1.14.13.181
  13-deoxydaunorubicin + NADPH + O2 + H(+) = 13-dihydrodaunorubicin + NADP(+) + H2O [RHEA:37851] PMID:11463295, PMID:8655530, PMID:9098063, PMID:9864343
  13-dihydrodaunorubicin + NADPH + O2 + H(+) = daunorubicin + NADP(+) + 2 H2O [RHEA:37847] PMID:11463295, PMID:8655530, PMID:9098063, PMID:9864343
  13-deoxycarminomycin + NADPH + O2 + H(+) = 13-dihydrocarminomycin + NADP(+) + H2O [RHEA:56360] PMID:11463295, PMID:8655530, PMID:9098063, PMID:9864343
  13-dihydrocarminomycin + NADPH + O2 + H(+) = carminomycin + NADP(+) + 2 H2O [RHEA:56364] PMID:11463295, PMID:8655530, PMID:9098063, PMID:9864343
  Cofactors: heme
  Regulation: Strongly inhibited by dithiothreitol and high ionic strength buffers.
  Location: Cytoplasm
  Function: Involved in the biosynthesis of the anthracyclines carminomycin and daunorubicin (daunomycin) which are aromatic polyketide antibiotics that exhibit high cytotoxicity and are widely applied in the chemotherapy of a variety of cancers. In vivo, DoxA catalyzes the C-13 hydroxylation of 13-deoxycarminomycin and 13-deoxydaunorubicin to yield 13-dihydrocarminomycin and 13-dihydrodaunorubicin, respectively, as well as the oxidation of these 13-dihydro-anthracyclines to their respective 13-keto forms, carminomycin and daunorubicin. In vitro, it also catalyzes the C-14 hydroxylation of daunorubicin to form doxorubicin (adriamycin), although this strain is not a doxorubicin producer. It is not able to accept anthracyclinones (aglycones) and anthracyclines with a 10-carbomethoxyl moiety. 13-oxidation of the anthracyclines possessing the 4-methoxy substitution is greatly favored. The anthracycline analog desacetyladriamycin can be oxidized to 10-hydroxydesacetyladriamycin. It can only use NADP. DoxA acts jointly with DauV.
